Bordbar2011_TissueSpecific-Myocyte_MetablicNetwork (BioModels MODEL1111070002): Phenylalanine metabolism
Organism: Homo sapiens
3 reactions and 3 genes.

1. phenylalanine 4-monooxygenase (PHE4MO)
   O2 + L-Phenylalanine + Tetrahydrobiopterin -> 6,7-Dihydrobiopterin + H2O + L-Tyrosine  (cytoplasm)
   Genes: NM_000277.1

2. phenylalanine transaminase (PHETA1), EC 2.6.1.1, 2.6.1.5, 2.6.1.57
   2-Oxoglutarate + L-Phenylalanine <-> L-Glutamate + Phenylpyruvate  (cytoplasm)
   Genes: NM_002079.1

3. 4-hydroxyphenylpyruvate dioxygenase (HPPDO2)
   O2 + Phenylpyruvate -> 2-Hydroxyphenylacetate + CO2  (cytoplasm)
   Genes: NM_002150.2